A mathematical model (Arabidopsis thaliana)

Compartments: def (size 1) GO:0005623

Species
- cG: initial 0.0238; UniProt Q9SQI2 GI
- cG_m: initial 0.119; CHEBI:33699
- cL: initial 0.416; UniProt P92973 CCA1; UniProt Q6R0H1 LHY
- cL_m: initial 1; CHEBI:33699
- cLm: initial 0.054; UniProt P92973 CCA1; UniProt Q6R0H1 LHY
- cNI: initial 0.044; CHEBI:35222
- cNI_m: initial 0.0065; CHEBI:33699; CHEBI:35222
- cP: initial 0.825
- cP7: initial 0.019; UniProt Q93WK5 APRR7
- cP7_m: initial 0.075; CHEBI:33699
- cP9: initial 0.056; UniProt Q8L500 APRR9
- cP9_m: initial 0.35; CHEBI:33699
- cT: initial 0.393; UniProt Q9LKL2 APRR1
- cT_m: initial 0.25; CHEBI:33699
- cTm: initial 0.24; UniProt Q9LKL2 APRR1
- cY: initial 0.1; CHEBI:36080
- cY_m: initial 0.093; KEGG C00046; CHEBI:33699
- cZG: initial 0.0774; UniProt Q94BT6 ADO1; UniProt Q9SQI2 GI
- cZTL: initial 0.323; UniProt Q94BT6 ADO1

Reactions
1. cL_m_trscr (transcription): (nothing) => cL_m
   modifiers: cNI, cP, cP7, cP9, cTm
   rate = def * function_4_cL_m_trscr_1(L, a, b, cNI, cP, cP7, cP9, cTm, def, g1, g2, n0, n1, q1)
   GO:0009299
2. cL_m_degr (degradation): cL_m => (nothing)
   modifier: cL_m
   rate = def * function_4_cL_m_degr_1(D, L, cL_m, def, m1, m2)
   GO:0006402
3. cL_trsl (translation): (nothing) => cL
   modifiers: cL_m
   rate = def * function_4_cL_trsl_1(D, L, cL_m, def, p1, p2)
   GO:0006412
4. cL_degr (degradation): cL => (nothing)
   modifier: cL
   rate = def * function_4_cL_degr_1(c, cL, def, g3, m3, p3)
   GO:0030163
5. cL_modif (biochemical reaction): (nothing) => cLm
   modifiers: cL
   rate = def * function_4_cL_modif_1(c, cL, def, g3, p3)
   GO:0006464
6. cLm_degr (degradation): cLm => (nothing)
   modifier: cLm
   rate = def * function_4_cLm_degr_1(cLm, def, m4)
   GO:0030163
7. cT_m_trscr (transcription): (nothing) => cT_m
   modifiers: cL, cY
   rate = def * function_4_cT_m_trscr_1(cL, cY, d, def, e, g4, g5, n2, n3)
   GO:0009299
8. cT_m_degr (degradation): cT_m => (nothing)
   modifier: cT_m
   rate = def * function_4_cT_m_degr_1(cT_m, def, m5)
   GO:0006402
9. cT_trsl (translation): (nothing) => cT
   modifiers: cT_m
   rate = def * function_4_cT_trsl_1(cT_m, def, p4)
   GO:0006412
10. cT_degr (degradation): cT => (nothing)
   modifiers: cZG, cZTL, cT
   rate = def * function_4_cT_degr_1(D, L, cT, cZG, cZTL, def, m6, m7, m8, p5)
   GO:0030163
11. cT_modif (biochemical reaction): (nothing) => cTm
   modifiers: cT
   rate = def * function_4_cT_modif_1(cT, def, f, g6, p15)
   GO:0006464
12. cTm_degr (degradation): cTm => (nothing)
   modifier: cTm
   rate = def * function_4_cTm_degr_1(D, L, cTm, def, m25, m26)
   GO:0030163
13. cY_m_trscr (transcription): (nothing) => cY_m
   modifiers: cL, cP, cT
   rate = def * function_4_cY_m_trscr_1(D, L, cL, cP, cT, def, g, g16, g7, n5, n6, q2, s)
   GO:0009299
14. cY_m_degr (degradation): cY_m => (nothing)
   modifier: cY_m
   rate = def * function_4_cY_m_degr_1(cY_m, def, m9)
   GO:0006402
15. cY_trsl (translation): (nothing) => cY
   modifiers: cY_m
   rate = def * function_4_cY_trsl_1(cY_m, def, p6)
   GO:0006412
16. cY_degr (degradation): cY => (nothing)
   modifier: cY
   rate = def * function_4_cY_degr_1(cY, def, m10)
   GO:0030163
17. cP_trsl (translation): (nothing) => cP
   modifier: cP
   rate = def * function_4_cP_trsl_1(D, cP, def, p7)
   GO:0006412
18. cP_degr (degradation): cP => (nothing)
   modifier: cP
   rate = def * function_4_cP_degr_1(L, cP, def, m11)
   GO:0030163
19. cP9_m_trscr (transcription): (nothing) => cP9_m
   modifiers: cL, cP, cT
   rate = def * function_4_cP9_m_trscr_1(L, cL, cP, cT, def, g8, g9, h, i, n4, n7, q3)
   GO:0009299
20. cP9_m_degr (degradation): cP9_m => (nothing)
   modifier: cP9_m
   rate = def * function_4_cP9_m_degr_1(cP9_m, def, m12)
   GO:0006402
21. cP9_trsl (translation): (nothing) => cP9
   modifiers: cP9_m
   rate = def * function_4_cP9_trsl_1(cP9_m, def, p8)
   GO:0006412
22. cP9_degr (degradation): cP9 => (nothing)
   modifier: cP9
   rate = def * function_4_cP9_degr_1(D, L, cP9, def, m13, m22)
   GO:0030163
23. cP7_m_trscr (transcription): (nothing) => cP7_m
   modifiers: cL, cLm, cP9
   rate = def * function_4_cP7_m_trscr_1(cL, cLm, cP9, def, g10, g11, j, k, n8, n9)
   GO:0009299
24. cP7_m_degr (degradation): cP7_m => (nothing)
   modifier: cP7_m
   rate = def * function_4_cP7_m_degr_1(cP7_m, def, m14)
   GO:0006402
25. cP7_trsl (translation): (nothing) => cP7
   modifiers: cP7_m
   rate = def * function_4_cP7_trsl_1(cP7_m, def, p9)
   GO:0006412
26. cP7_degr (degradation): cP7 => (nothing)
   modifier: cP7
   rate = def * function_4_cP7_degr_1(D, L, cP7, def, m15, m23)
   GO:0030163
27. cNI_m_trscr (transcription): (nothing) => cNI_m
   modifiers: cLm, cP7
   rate = def * function_4_cNI_m_trscr_1(cLm, cP7, def, g12, g13, l, m, n10, n11)
   GO:0009299
28. cNI_m_degr (degradation): cNI_m => (nothing)
   modifier: cNI_m
   rate = def * function_4_cNI_m_degr_1(cNI_m, def, m16)
   GO:0006402
29. cNI_trsl (translation): (nothing) => cNI
   modifiers: cNI_m
   rate = def * function_4_cNI_trsl_1(cNI_m, def, p10)
   GO:0006412
30. cNI_degr (degradation): cNI => (nothing)
   modifier: cNI
   rate = def * function_4_cNI_degr_1(D, L, cNI, def, m17, m24)
   GO:0030163
31. cG_m_trscr (transcription): (nothing) => cG_m
   modifiers: cL, cP, cT
   rate = def * function_4_cG_m_trscr_1(L, cL, cP, cT, def, g14, g15, n, n12, o, q4)
   GO:0009299
32. cG_m_degr (degradation): cG_m => (nothing)
   modifier: cG_m
   rate = def * function_4_cG_m_degr_1(cG_m, def, m18)
   GO:0006402
33. cG_trsl (translation): (nothing) => cG
   modifiers: cG_m
   rate = def * function_4_cG_trsl_1(cG_m, def, p11)
   GO:0006412
34. cG_degr (degradation): cG => (nothing)
   modifier: cG
   rate = def * function_4_cG_degr_1(cG, def, m19)
   GO:0030163
35. cG_cZTL_assoc (protein complex formation): cG + cZTL <=> cZG
   modifiers: cG, cZG, cZTL
   rate = def * function_4_cG_cZTL_assoc_1(D, L, cG, cZG, cZTL, def, p12, p13)
   GO:0006461
36. cZTL_trsl (transcription): (nothing) => cZTL
   rate = def * function_4_cZTL_trsl_1(def, p14)
   GO:0006412
37. cZTL_degr (degradation): cZTL => (nothing)
   modifier: cZTL
   rate = def * function_4_cZTL_degr_1(cZTL, def, m20)
   GO:0030163
38. cZG_degr (degradation): cZG => (nothing)
   modifier: cZG
   rate = def * function_4_cZG_degr_1(cZG, def, m21)
   GO:0030163

Rules and equations
- n12 = An12 * exp((-En12) / (Rgas * Temp))
- n0 = An0 * exp((-En0) / (Rgas * Temp))
- m1 = Am1 * exp((-Em1) / (Rgas * Temp))
- m6 = Am6 * exp((-Em6) / (Rgas * Temp))
- m15 = Am15 * exp((-Em15) / (Rgas * Temp))
- m25 = Am25 * exp((-Em25) / (Rgas * Temp))
- p1 = Ap1 * exp((-Ep1) / (Rgas * Temp))
- L = 0.5 * (1 + tanh((time - 24 * floor(time / 24)) / 0.5) - (1 + tanh((time - 24 * floor(time / 24) - 12) / 0.5)) + 1 + tanh((time - 24 * floor(time / 24) - 24) / 0.5))
- D = 1 - L

Functions
- function_4_cL_degr_1(c, cL, def, g3, m3, p3) = (m3 * cL + p3 * cL^c / (cL^c + g3^c)) / def
- function_4_cL_m_trscr_1(L, a, b, cNI, cP, cP7, cP9, cTm, def, g1, g2, n0, n1, q1) = (n0 * L + L * q1 * cP + n1 * cTm^b / (cTm^b + g2^b)) * g1^a / ((cP9 + cP7 + cNI)^a + g1^a) / def
- function_4_cL_m_degr_1(D, L, cL_m, def, m1, m2) = (m1 * L + m2 * D) * cL_m / def
- function_4_cL_trsl_1(D, L, cL_m, def, p1, p2) = cL_m * (p1 * L + p2 * D) / def
- function_4_cL_modif_1(c, cL, def, g3, p3) = p3 * cL^c / (cL^c + g3^c) / def
- function_4_cLm_degr_1(cLm, def, m4) = m4 * cLm / def
- function_4_cT_m_trscr_1(cL, cY, d, def, e, g4, g5, n2, n3) = (n2 * cY^d / (cY^d + g4^d) + n3) * g5^e / (cL^e + g5^e) / def
- function_4_cT_m_degr_1(cT_m, def, m5) = m5 * cT_m / def
- function_4_cT_trsl_1(cT_m, def, p4) = p4 * cT_m / def
- function_4_cT_degr_1(D, L, cT, cZG, cZTL, def, m6, m7, m8, p5) = ((m6 * L + m7 * D) * cT * (p5 * cZTL + cZG) + m8 * cT) / def
- function_4_cT_modif_1(cT, def, f, g6, p15) = p15 * cT^f / (cT^f + g6^f) / def
- function_4_cY_m_trscr_1(D, L, cL, cP, cT, def, g, g16, g7, n5, n6, q2, s) = (L * q2 * cP + (n5 * L + n6 * D) * g7^s / (cT^s + g7^s) * g16^g / (cL^g + g16^g)) / def
- function_4_cTm_degr_1(D, L, cTm, def, m25, m26) = (m25 * L + m26 * D) * cTm / def
- function_4_cY_m_degr_1(cY_m, def, m9) = m9 * cY_m / def
- function_4_cY_trsl_1(cY_m, def, p6) = p6 * cY_m / def
- function_4_cY_degr_1(cY, def, m10) = m10 * cY / def
- function_4_cP_trsl_1(D, cP, def, p7) = p7 * D * (1 - cP) / def
- function_4_cP_degr_1(L, cP, def, m11) = m11 * cP * L / def
- function_4_cP9_m_trscr_1(L, cL, cP, cT, def, g8, g9, h, i, n4, n7, q3) = (L * q3 * cP + (n4 * L + n7 * cL^i / (cL^i + g9^i)) * g8^h / (cT^h + g8^h)) / def
- function_4_cP9_m_degr_1(cP9_m, def, m12) = m12 * cP9_m / def
- function_4_cP9_trsl_1(cP9_m, def, p8) = p8 * cP9_m / def
- function_4_cP9_degr_1(D, L, cP9, def, m13, m22) = (m13 * L + m22 * D) * cP9 / def
- function_4_cP7_m_trscr_1(cL, cLm, cP9, def, g10, g11, j, k, n8, n9) = (n8 * (cLm + cL)^j / ((cLm + cL)^j + g10^j) + n9 * cP9^k / (cP9^k + g11^k)) / def
- function_4_cP7_m_degr_1(cP7_m, def, m14) = m14 * cP7_m / def
- function_4_cP7_trsl_1(cP7_m, def, p9) = p9 * cP7_m / def
- function_4_cNI_m_trscr_1(cLm, cP7, def, g12, g13, l, m, n10, n11) = (n10 * cLm^l / (cLm^l + g12^l) + n11 * cP7^m / (cP7^m + g13^m)) / def
- function_4_cP7_degr_1(D, L, cP7, def, m15, m23) = (m15 * L + m23 * D) * cP7 / def
- function_4_cNI_m_degr_1(cNI_m, def, m16) = m16 * cNI_m / def
- function_4_cNI_trsl_1(cNI_m, def, p10) = p10 * cNI_m / def
- function_4_cG_m_trscr_1(L, cL, cP, cT, def, g14, g15, n, n12, o, q4) = (L * q4 * cP + n12 * L * g15^o / (cL^o + g15^o) * g14^n / (cT^n + g14^n)) / def
- function_4_cNI_degr_1(D, L, cNI, def, m17, m24) = (m17 * L + m24 * D) * cNI / def
- function_4_cG_m_degr_1(cG_m, def, m18) = m18 * cG_m / def
- function_4_cG_trsl_1(cG_m, def, p11) = p11 * cG_m / def
- function_4_cG_degr_1(cG, def, m19) = m19 * cG / def
- function_4_cG_cZTL_assoc_1(D, L, cG, cZG, cZTL, def, p12, p13) = (p12 * L * cZTL * cG - p13 * D * cZG) / def
- function_4_cZTL_trsl_1(def, p14) = p14 / def
- function_4_cZTL_degr_1(cZTL, def, m20) = m20 * cZTL / def
- function_4_cZG_degr_1(cZG, def, m21) = m21 * cZG / def

Parameters
n1 = 1.8; n2 = 0.7; n3 = 0.06; n4 = 0; n5 = 3.4; n6 = 1.25; n7 = 0.2; n8 = 0.42; n9 = 0.26; n10 = 0.18; n11 = 0.71; g1 = 0.1
g2 = 0.28; g3 = 0.4; g4 = 0.91; g5 = 0.3; g6 = 0.3; g7 = 0.18; g8 = 0.14; g9 = 0.3; g10 = 0.7; g11 = 0.7; g12 = 0.5; g13 = 0.6
g14 = 0.17; g15 = 0.4; g16 = 0.2; m2 = 0.24; m3 = 0.2; m4 = 0.2; m5 = 0.3; m7 = 0.5; m8 = 0.1; m9 = 1; m10 = 0.3; m11 = 1
m12 = 1; m13 = 0.32; m14 = 0.28; m16 = 0.5; m17 = 0.3; m18 = 1; m19 = 0.2; m20 = 1.2; m21 = 0.2; m22 = 2; m23 = 1; m24 = 0.405
m26 = 0.14; a = 2; b = 3; c = 3; d = 2.5; e = 2; f = 3; h = 2; g = 2; i = 3; j = 3; k = 3
l = 2; m = 2; n = 1; o = 2; s = 3; p2 = 0.27; p3 = 0.1; p4 = 0.268; p5 = 1; p6 = 0.44; p7 = 0.3; p8 = 0.7
p9 = 0.4; p10 = 0.36; p11 = 0.23; p12 = 30; p13 = 0.4; p14 = 0.45; p15 = 0.05; q1 = 0.8; q2 = 0.5; q3 = 2.9; q4 = 0.6; dawn = 0
dusk = 12; dawn1 = 0; dusk1 = 3; dawn2 = 9; dusk2 = 12; parameter_1 (quantity) = 0.5; An0 = 4.6386e+06; En0 = 40.5939; Temp = 300.15; Rgas = 0.0083145; Am1 = 2.3323; Em1 = 3.6511
Ap1 = 559910; Ep1 = 35.3172; Am6 = 1.4994e+06; Em6 = 38.9484; Am25 = 0.559; Em25 = 1.7253; Am15 = 1287; Em15 = 20.7914; An12 = 3.5369; En12 = 1.0203

This is Gould2013 - Temperature Sensitive Circadian Clock (BioModels BIOMD0000000564).

Organism: Arabidopsis thaliana
Publication: PMID 23511208
Annotated as: GO:0007623

Gould2011 - Temperature Sensitive Circadian Clock
This model is a temperature sensitive version of Pokhilko et al. 2010 (PMID: 20865009), which is BIOMD0000000273 in BioModels.
This model is described in the article:
Network balance via CRY signalling controls the Arabidopsis circadian clock over ambient temperatures.
Gould PD, Ugarte N, Domijan M, Costa M, Foreman J, Macgregor D, Rose K, Griffiths J, Millar AJ, Finkenstädt B, Penfield S, Rand DA, Halliday KJ, Hall AJ.
Mol. Syst. Biol. 2013; 9: 650
Abstract:
Circadian clocks exhibit 'temperature compensation', meaning that they show only small changes in period over a broad temperature range. Several clock genes have been implicated in the temperature-dependent control of period in Arabidopsis. We show that blue light is essential for this, suggesting that the effects of light and temperature interact or converge upon common targets in the circadian clock. Our data demonstrate that two cryptochrome photoreceptors differentially control circadian period and sustain rhythmicity across the physiological temperature range. In order to test the hypothesis that the targets of light regulation are sufficient to mediate temperature compensation, we constructed a temperature-compensated clock model by adding passive temperature effects into only the light-sensitive processes in the model. Remarkably, this model was not only capable of full temperature compensation and consistent with mRNA profiles across a temperature range, but also predicted the temperature-dependent change in the level of LATE ELONGATED HYPOCOTYL, a key clock protein. Our analysis provides a systems-level understanding of period control in the plant circadian oscillator.